Organism: Staphylococcus aureus (strain JH1)

Member: N-(2-amino-2-carboxyethyl)-L-glutamate synthase, gene sbnA (SaurJH1_0107), UniProt A6TXQ1, EC 2.5.1.140
  O-phospho-L-serine + L-glutamate = N-[(2S)-2-amino-2-carboxyethyl]-L-glutamate + phosphate + H(+) [RHEA:52384]
  Cofactors: pyridoxal 5'-phosphate
  Evidence for the pathway: by similarity

Pathway: Siderophore biosynthesis in Staphylococcus aureus (strain JH1).
